dTDP-D-glucuronate
KEGG compound C06017

Properties:
- Formula: C16H24N2O17P2
- Exact mass: 578.0550
- Mol weight: 578.31

Reactions:
- dTDP-glucose + 2 NADP+ + H2O <=> dTDP-D-glucuronate + 2 NADPH + 2 H+ (R02983, EC 1.1.1.-)
- dTDP-glucose + 2 NAD+ + H2O <=> dTDP-D-glucuronate + 2 NADH + 2 H+ (R11471, EC 1.1.1.-)
- dTDP-D-glucuronate + NAD+ <=> dTDP-4-oxo-alpha-D-xylose + CO2 + NADH + H+ (R11472, EC 1.1.1.-)

Pathways:
- Polyketide sugar unit biosynthesis (map00523)
- Biosynthesis of secondary metabolites (map01110)

Cross-references:
- PubChem: 8289
